Organism: Rattus norvegicus
Source: PhosphoSitePlus regulatory sites

Modified sites with a known effect (4):
- S715 phosphorylation: FMSSRRQsVLVKSNE | domain Lig_chan | function: activity, induced | note: PKA-mediated phosphorylation increases the potentiation of the glutamate response. | PMID 8094892
- S846 phosphorylation: VGEFLYKsKKNAQLE | function: receptor recycling, inhibited; molecular association, regulation | process: exocytosis, inhibited | protein binding: 14-3-3 theta (induced) | note: recycled more ef?ciently to the cell surface | PMID 23861400; 28636947
- S868 phosphorylation: MVEELRMsLKCQRRL | function: receptor recycling, inhibited; sumoylation; molecular association, regulation | process: exocytosis, inhibited; endocytosis, induced | protein binding: 14-3-3 theta (induced) | note: increases sumoylation; recycled more ef?ciently to the cell surface | PMID 22089239; 23861400; 28636947
- K886 sumoylation: PQAPVIVkTEEVINM | process: neural plasticity; endocytosis, induced | PMID 17486098

Protein: Grik2 (glutamate ionotropic receptor kainate type subunit 2)
Protein type: Channel, calcium; Channel, ligand-gated; Membrane protein, integral; Membrane protein, multi-pass
UniProt: P42260
